Organism: Homo sapiens
Category: Drug Action

Compounds and other labels in the diagram
Letrozole

Pathway: Letrozole Drug Metabolism Action Pathway (PW145104)